Psp operon transcriptional activator (pspF, b1303, UniProt P37344)

Organism: Escherichia coli K-12 MG1655
General function: transcription, DNA-templated
Specific function: Transcriptional activator for the phage shock protein (psp) operon (pspABCDE) and pspG gene.

Gene Ontology
Function: ATP binding; cytoplasm; negative regulation of transcription, DNA-templated; phosphorelay response regulator activity; phosphorelay signal transduction system; positive regulation of transcription, DNA-templated; regulation of transcription, DNA-templated; sequence-specific DNA binding; sequence-specific DNA binding transcription factor activity; transcription regulatory region DNA binding; transcription, DNA-templated